# Pyrimidine
KEGG compound C00396
Also called: Pyrimidine base

[Properties]
* Formula: C4H4N2
* Exact mass: 80.0374
* Mol weight: 80.09

[Reactions]
* Pyrimidine 5'-nucleotide + H2O <=> Pyrimidine + D-Ribose 5-phosphate + H+ (R02171, EC 3.2.2.10)
* Pyrimidine nucleoside + H2O <=> Pyrimidine + D-Ribose + H+ (R02172, EC 3.2.2.8)
* Pyrimidine nucleoside + Orthophosphate <=> Pyrimidine + alpha-D-Ribose 1-phosphate + H+ (R02298, EC 2.4.2.2)

[Comment]
* Generic compound in reaction hierarchy

[Cross-references]
* PubChem: 3686
* PDB-CCD: P1R[PDBj]
